Regulon: MalR4 regulon
Organism: Gardnerella vaginalis 409-05
Source: RegPrecise 3
Regulator type: Transcription factor
Regulation mode: repressor
Size: 5 genes in 2 operons
Method: comparative genomics reconstruction; positions are relative to the first gene's start codon
Biological process: Maltose utilization; Maltodextrin utilization
Effector: Maltose
Regulator family: LacI
Regulator locus tag: HMPREF0424_1292
Regulog: MalR4 - Bifidobacteriaceae

Regulated operons:
Operon malE3-malF3-malG3-aglL
  Sites: ATGTAAAGGTTTACAT at -180 (score 5.5); ATGAAAACCTTTACAT at -100 (score 5.4)
  malE3 (HMPREF0424_1291): Maltose/maltodextrin ABC transporter, substrate-binding pro
  malF3 (HMPREF0424_1290): Maltose/maltodextrin ABC transporter, permease protein 1
  malG3 (HMPREF0424_1289): Maltose/maltodextrin ABC transporter, permease protein 2
  aglL (HMPREF0424_1288): Maltodextrin glucosidase (EC 3.2.1.20)
Operon malR4
  Sites: ATGTAAAGGTTTTCAT at -200 (score 5.4); ATGTAAACCTTTACAT at -120 (score 5.5)
  malR4 (HMPREF0424_1292): Transcriptional regulator of maltose/maltodextrin utilization, LacI family
